Pathway: IMP biosynthesis via de novo pathway
Organism: Pseudomonas fluorescens (strain Pf0-1)

Class: Purine metabolism

Sub-pathway: 5-amino-1-(5-phospho-D-ribosyl)imidazole-4-carboxamide from 5-amino-1-(5-phospho-D-ribosyl)imidazole-4-carboxylate
Step 1 of 2: Phosphoribosylaminoimidazole-succinocarboxamide synthase, gene purC (Pfl01_1374), UniProt Q3KGI9, EC 6.3.2.6
  5-amino-1-(5-phospho-D-ribosyl)imidazole-4-carboxylate + L-aspartate + ATP = (2S)-2-[5-amino-1-(5-phospho-beta-D-ribosyl)imidazole-4-carboxamido]succinate + ADP + phosphate + 2 H(+) [RHEA:22628]
  Evidence for the pathway: by sequence model

Sub-pathway: N(2)-formyl-N(1)-(5-phospho-D-ribosyl)glycinamide from N(1)-(5-phospho-D-ribosyl)glycinamide (formate route)
Step 1 of 1: Formate-dependent phosphoribosylglycinamide formyltransferase, gene purT (Pfl01_1014), UniProt Q3KHJ9, EC 6.3.1.21
  N(1)-(5-phospho-beta-D-ribosyl)glycinamide + formate + ATP => N(2)-formyl-N(1)-(5-phospho-beta-D-ribosyl)glycinamide + ADP + phosphate + H(+) [RHEA:24829]
  Function: Involved in the de novo purine biosynthesis. Catalyzes the transfer of formate to 5-phospho-ribosyl-glycinamide (GAR), producing 5-phospho-ribosyl-N-formylglycinamide (FGAR). Formate is provided by PurU via hydrolysis of 10-formyl-tetrahydrofolate.
  Evidence for the pathway: by sequence model

Sub-pathway: 5-amino-1-(5-phospho-D-ribosyl)imidazole from N(2)-formyl-N(1)-(5-phospho-D-ribosyl)glycinamide
Step 1 of 2: Phosphoribosylformylglycinamidine synthase, gene purL (Pfl01_0999), UniProt Q3KHL4, EC 6.3.5.3
  N(2)-formyl-N(1)-(5-phospho-beta-D-ribosyl)glycinamide + L-glutamine + ATP + H2O = 2-formamido-N(1)-(5-O-phospho-beta-D-ribosyl)acetamidine + L-glutamate + ADP + phosphate + H(+) [RHEA:17129]
  Location: Cytoplasm
  Evidence for the pathway: by sequence model
Step 2 of 2: Phosphoribosylformylglycinamidine cyclo-ligase, gene purM (Pfl01_1633), UniProt Q3KFT0, EC 6.3.3.1
  2-formamido-N(1)-(5-O-phospho-beta-D-ribosyl)acetamidine + ATP = 5-amino-1-(5-phospho-beta-D-ribosyl)imidazole + ADP + phosphate + H(+) [RHEA:23032]
  Location: Cytoplasm
  Evidence for the pathway: by sequence model
